Deoxyuridine
Sus scrofa, Comparative Toxicogenomics Database, MeSH D003857

Effects on cell and tissue processes:
- [Bungarotoxins affects metabolic process] which results in increased abundance of Deoxyuridine, in Serum (PMID 34343594)
